Optomotor response enabled by cyp20a1 Drer
Organism: Danio rerio
Type: Gene Ontology causal activity model
Gene products: cyp20a1

Activities:
1. activity of cyp20a1 [PMID 34903767]
   is causally upstream of or within optomotor response [PMID 34903767]

2. activity of cyp20a1 [PMID 34903767]
   is causally upstream of or within swimming behavior [PMID 34903767]
Other statements:
- cyp20a1
- molecular_function
- optomotor response
- swimming behavior